New 1,2,3-Triazole-Coumarin-Glycoside Hybrids and Their 1,2,4-Triazolyl Thioglycoside Analogs Targeting Mitochondria Apoptotic Pathway: Synthesis, Anticancer Activity and Docking Simulation
New 1,2,3-Triazole-Coumarin-Glycoside Hybrids and Their 1,2,4-Triazolyl Thioglycoside Analogs Targeting Mitochondria Apoptotic Pathway: Synthesis, Anticancer Activity and Docking Simulation. Wael A. El-Sayed, et al. Molecules. 2022 Sep;27(17):5688. PMC9458111, F7a

(A,B) views illustrate the 2D binding features of the coumarin targets, 8 and 10, while (C) view illustrates the 3D superimposition between the original ligand sorafenib (red), 8 (green) and 10 (yellow) within the active site of VEGFR-2 (PDB code: 4ASD), respectively.
